Adgre4 (MGI:MGI:1196464)
GO-CAM causal activity model. Organism: Mus musculus.

Annotated activities:
- Adgre4 acts causally upstream of or within epidermal growth factor receptor signaling pathway [sequence alignment: PMID 12023293]
Other statements:
- Adgre4 (located in cell surface) [direct assay: PMID 12023293]
- Adgre4 (located in plasma membrane) [sequence alignment: PMID 12023293]